MNXR192539: reaction in the MetaNetX namespace

Reaction: FMN-N(5)-peroxide + thymine = 2 H(+) + (Z)-2-methylureidoacrylate + FMN-N(5)-oxide
Mass and charge balanced.
Compounds:
- FMN-N(5)-peroxide (MNXM1129565; chebi:176498), C17H21N4O11P, charge -2, SMILES CC1=C(C)C=C2C(=C1)N(C[C@H](O)[C@H](O)[C@H](O)COP(=O)([O-])[O-])C1=C(C(=O)NC(=O)N1)N2OO
- thymine (MNXM1369302; chebi:17821), C5H6N2O2, charge 0, SMILES CC1=CNC(=O)NC1=O
- H(+) (MNXM1; mnx:PROTON), H, charge 1, SMILES [H+]
- (Z)-2-methylureidoacrylate (MNXM747354; chebi:143783), C5H7N2O3, charge -1, SMILES C/C(=C/NC(N)=O)C(=O)[O-]
- FMN-N(5)-oxide (MNXM747794; chebi:144890), C17H18N4O10P, charge -3, SMILES CC1=C(C)C=C2C(=C1)N(C[C@H](O)[C@H](O)[C@H](O)COP(=O)([O-])[O-])C1=NC(=O)[N-]C(=O)C1=[N+]2[O-]

The same reaction in each source database:
- Rhea 62364: FMN-N(5)-peroxide + thymine = FMN-N(5)-oxide + (Z)-2-methylureidoacrylate + 2 H(+)
